MNXR185720: reaction in the MetaNetX namespace

Reaction: 4 (S)-methylmalonyl-CoA + 12 H(+) + a stearoyl-[acp] + 8 NADPH = 4 CO2 + C30-mycocerosyl-[mycocerosic acid synthase] + 8 NADP(+) + 4 CoA + 4 H2O
Mass and charge balanced.
Compounds:
- (S)-methylmalonyl-CoA (MNXM1107904; chebi:57327), C25H35N7O19P3S, charge -5, SMILES C[C@@H](C(=O)[O-])C(=O)SCCNC(=O)CCNC(=O)[C@H](O)C(C)(C)COP(=O)([O-])OP(=O)([O-])OC[C@H]1O[C@@H](N2C=NC3=C2N=CN=C3N)[C@H](O)[C@@H]1OP(=O)([O-])[O-]
- H(+) (MNXM1; mnx:PROTON), H, charge 1, SMILES [H+]
- a stearoyl-[acp] (MNXM6439; metacycM:Stearoyl-ACPs), C32H59N3O9PS*2, charge -1, SMILES [*]N[C@@H](COP(=O)([O-])OCC(C)(C)[C@@H](O)C(=O)NCCC(=O)NCCSC(=O)CCCCCCCCCCCCCCCCC)C([*])=O
- NADPH (MNXM738702; chebi:57783), C21H26N7O17P3, charge -4, SMILES NC(=O)C1=CN([C@@H]2O[C@H](COP(=O)([O-])OP(=O)([O-])OC[C@H]3O[C@@H](N4C=NC5=C4N=CN=C5N)[C@H](OP(=O)([O-])[O-])[C@@H]3O)[C@@H](O)[C@H]2O)C=CC1
- CO2 (MNXM13; chebi:16526), CO2, charge 0, SMILES O=C=O
- C30-mycocerosyl-[mycocerosic acid synthase] (MNXM164626; metacycM:C30-mycocerosyl-MAS), C44H83N3O9PS*2, charge -1, SMILES [*]N[C@@H](COP(=O)([O-])OCC(C)(C)[C@@H](O)C(=O)NCCC(=O)NCCSC(=O)[C@H](C)C[C@H](C)C[C@H](C)C[C@H](C)CCCCCCCCCCCCCCCCCC)C([*])=O
- NADP(+) (MNXM5; chebi:58349), C21H25N7O17P3, charge -3, SMILES NC(=O)C1=CC=C[N+]([C@@H]2O[C@H](COP(=O)([O-])OP(=O)([O-])OC[C@H]3O[C@@H](N4C=NC5=C4N=CN=C5N)[C@H](OP(=O)([O-])[O-])[C@@H]3O)[C@@H](O)[C@H]2O)=C1
- CoA (MNXM727276; chebi:57287), C21H32N7O16P3S, charge -4, SMILES CC(C)(COP(=O)([O-])OP(=O)([O-])OC[C@H]1O[C@@H](N2C=NC3=C2N=CN=C3N)[C@H](O)[C@@H]1OP(=O)([O-])[O-])[C@@H](O)C(=O)NCCC(=O)NCCS
- H2O (WATER; mnx:WATER), H2O, charge 0, SMILES [H]O[H]

The same reaction in each source database:
- ModelSEED rxn44430: 8 NADPH + 12 H+ + 4 D-methylmalonyl-CoA + Stearoyl-[acyl-carrier protein] = 4 H2O + 8 NADP + 4 CoA + 4 CO2 + C30-mycocerosyl-MAS
